Organism: Komagataella pastoris (Yeast) (Pichia pastoris)

Sub-pathway: glycerone phosphate from glycerol (oxidative route)
Step 2 of 2: Dihydroxyacetone kinase, gene DAK, UniProt O74192, EC 2.7.1.28, 2.7.1.29
  dihydroxyacetone + ATP = dihydroxyacetone phosphate + ADP + H(+) [RHEA:15773]
  D-glyceraldehyde + ATP = D-glyceraldehyde 3-phosphate + ADP + H(+) [RHEA:13941]
  Location: Cytoplasm

Pathway: glycerol fermentation (polyol metabolism) in Komagataella pastoris (Yeast) (Pichia pastoris).
